Curated chemical-gene interactions, Comparative Toxicogenomics Database
Organism: Oryctolagus cuniculus

The compound results in decreased activity of protein:
- DHRS11 (PMID 30926317)

Compound: cyclobarbital (MeSH C084639)
